Relations of Homo sapiens MTHFD1L in HumanCyc, through Pathway Commons
These relations were computed from reaction records, so a cited paper may support only one of the underlying steps.

MTHFD1L catalyses a step that follows the step catalysed by ADI1 [PMID 16171773]; AFMID [PMID 16171773]; ATIC [PMID 9378707, 16171773]; CYP19A1 [PMID 4370479, 16171773]; CYP2A6 [PMID 16171773]; DHFR [PMID 6323448, 16171773]; DHFR2 [PMID 16171773, 21876188]; ESD [PMID 4436331, 16171773]; GART [PMID 12450384, 16171773]; GCH1 [PMID 2500984, 8068008, 16171773]; PDF [PMID 16171773].
MTHFD1L catalyses a step that precedes the step catalysed by ATIC [PMID 9378707, 16171773]; GART [PMID 12450384, 16171773]; MTHFD2 [PMID 8218174, 12937168, 16171773, 18804703].